Regulated entity: AMBN
Type: protein
Organism: Homo sapiens
Identifier: Q9NP70
Protein name: Ameloblastin

Curated causal relations that act on it:
- FAM20C (Extracellular serine/threonine protein kinase FAM20C) up-regulates the activity of AMBN by phosphorylation.
  Evidence (PMID 25789606; Homo sapiens): Disruption of Fam20C completely eliminated AMBN phosphorylation, suggesting that Fam20C is the kinase that phosphorylates enamel matrix proteins in vivo (XREF_FIG).